Caption: Crosstalk between Raf-dependent, positively regulated signal cascades and a PP2A-dependent negative signaling pathway in cerebral ischemia and reperfusion. In response to ischemia-induced increases in intracellular Ca2+, active Src kinase up-regulated ERK cascades through increment of Raf-1 phosphorylation at its active site (Tyr340/341). Meanwhile, Src kinase also contributes to ERK activation through increment of PP2A phosphorylation at its inactivation site (Tyr307) in cerebral ischemia. These two converse signaling pathways undergo crosstalk through ERK and play important roles in ERK/CREB and ERα cascades following cerebral ischemia.
Paper: Src kinase up-regulates the ERK cascade through inactivation of protein phosphatase 2A following cerebral ischemia. Xiaohan Hu, et al. BMC Neurosci. 2009;10:74-74. PMC2714518, F5
Pathway figure: Crosstalk between Raf-dependent, positively regulated signal cascades and a PP2A-dependent negative signaling pathway in cerebral ischemia and reperfusion
